CellML model, repository Biosimulant/models: Fast_Twitch

Publication: PMID 18080210

excitation-contraction coupling
This cellML model is known to run in PCEnv (0.4), COR and JSim to to recreate the published results. The units have been checked and they are consistent in as much as they are known to be equivalent. This particular version of the CellML model represents fast twitch muscle.
Fixed the units such that the model now runs in JSIM without the programme having to carry out any unit modifications.

Component wal_environment
  values: C_m = 1 microF per cm2, gam = 4.8, R_a = 150 ohm cm2, tsi = 1e-06 centi metre, tsi2 = 0.0025 centi metre, tsi3 = 0.0005 centi metre, FF = 96485 C per mol, tau_K = 350 millisecond, tau_Na = 350 millisecond, f_T = 0.0032, tau_K2 = 21875 millisecond, tau_Na2 = 21875 millisecond, I_K_rest = 1.02 microA per cm2, I_Na_rest = -1.29 microA per cm2, alpha_h_bar = 0.0081 per millisecond, alpha_m_bar = 0.288 per millisecond per millivolt, alpha_n_bar = 0.0131 per millisecond per millivolt, beta_h_bar = 4.38 per millisecond, beta_m_bar = 1.38 per millisecond, beta_n_bar = 0.067 per millisecond, V_m = -46 millivolt, V_n = -40 millivolt, V_h = -45 millivolt, V_a = 70 millivolt, V_S_inf = -78 millivolt, V_h_K_inf = -40 millivolt, A_a = 150 millivolt, A_S_inf = 5.8 millivolt, A_h_K_inf = 7.5 millivolt, K_alpha_h = 14.7 millivolt, K_beta_h = 9 millivolt, K_alpha_m = 10 millivolt, K_alpha_n = 7 millivolt, K_beta_m = 18 millivolt, K_beta_n = 40 millivolt, RR = 8314.41 milliJ per degreeK per mol, TT = 293 degreeK, g_Cl_bar = 19.65 milliS per cm2, g_K_bar = 64.8 milliS per cm2, g_Na_bar = 804 milliS per cm2, G_K = 11.1 milliS per cm2, del = 0.4, K_K = 950 milliM2, K_S = 1 milliM2, K_m_K = 1 milliM, K_m_Na = 13 milliM, S_i = 10 milliM, J_NaK_bar = 0.00175 micro mol per cm2 per second, V_tau = 90 millivolt, vS = -79.0006 millivolt, vT = -79.0006 millivolt, K_t = 10.5759 milliM, K_i = 150.69 milliM, K_e = 6.87573 milliM, Na_i = 9.75389 milliM, Na_t = 142.892 milliM, Na_e = 147.572 milliM, eta_Cl = 0.1, eta_IR = 1, eta_DR = 0.45, eta_Na = 0.1, eta_NaK = 0.1, stim_start = 0 millisecond, stim_end = 1e+08 millisecond, stim_period = 10000 millisecond, stim_duration = 0.5 millisecond, stim_amplitude = 150 microA per cm2, theta = 1
  I_T = 1000 / 1 * (vS - vT) / R_a
  d(vS)/dtime = (-(I_ionic_s + I_T)) / C_m
  d(vT)/dtime = (-(I_ionic_t - I_T / gam)) / C_m
  I_ionic_s = I_Cl + I_IR + I_DR + I_Na + I_NaK + theta * (I_Ca + I_bCa + I_NaCa + I_pCa) + -I_HH
  I_ionic_t = I_Cl_t + I_IR_t + I_DR_t + I_Na_t + I_NaK_t + I_Ca_t + I_bCa_t + I_NaCa_t + I_pCa_t
  d(K_i)/dtime = 1 * ((-f_T) * (I_IR_t + I_DR_t + I_K_rest + (-2) * I_NaK_t) / (1000 / 1 * FF * tsi) - (I_IR + I_DR + I_K_rest + (-2) * I_NaK) / (1000 / 1 * FF * tsi2))
  d(K_t)/dtime = 1 * ((I_IR_t + I_DR_t + I_K_rest + (-2) * I_NaK_t) / (1000 / 1 * FF * tsi) - (K_t - K_e) / tau_K)
  d(K_e)/dtime = 1 * ((I_IR + I_DR + I_K_rest + (-2) * I_NaK) / (1000 / 1 * FF * tsi3) + (K_t - K_e) / tau_K2)
  d(Na_i)/dtime = (-f_T) * (I_Na_t + I_Na_rest + 3 * I_NaK_t) / (1000 / 1 * FF * tsi) - (I_Na + I_Na_rest + 3 * I_NaK) / (1000 / 1 * FF * tsi2)
  d(Na_t)/dtime = (I_Na_t + I_Na_rest + 3 * I_NaK_t) / (1000 / 1 * FF * tsi) - (Na_t - Na_e) / tau_Na
  d(Na_e)/dtime = (I_Na + I_Na_rest + 3 * I_NaK) / (1000 / 1 * FF * tsi3) + (Na_t - Na_e) / tau_Na2
  E_K = RR * TT / FF * ln(K_e / K_i)
  E_K_t = RR * TT / FF * ln(K_t / K_i)
  Cl_i = 156.5 / (5 + exp((-FF) * E_K / (RR * TT)))
  Cl_o = 156.5 - 5 * Cl_i
  Cl_i_t = 156.5 / (5 + exp((-FF) * E_K_t / (RR * TT)))
  Cl_o_t = 156.5 - 5 * Cl_i_t
  J_K = vS * (K_i - K_e * exp((-1) * FF * vS / (RR * TT))) / (1 - exp((-1) * FF * vS / (RR * TT)))
  J_K_t = vT * (K_i - K_t * exp((-1) * FF * vT / (RR * TT))) / (1 - exp((-1) * FF * vT / (RR * TT)))
  I_HH = {stim_amplitude if time >= stim_start and time <= stim_end and time - stim_start - floor((time - stim_start) / stim_period) * stim_period <= stim_duration; otherwise 0}
Component sarco_Cl_channel
  a = 1 / (1 + exp((vS - V_a) / A_a))
  J_Cl = vS * (Cl_i - Cl_o * exp(FF * vS / (RR * TT))) / (1 - exp(FF * vS / (RR * TT)))
  g_Cl = g_Cl_bar * a^4
  I_Cl = g_Cl * J_Cl / 45
Component sarco_IR_channel
  K_R = K_e * exp((-del) * E_K * FF / (RR * TT))
  g_IR_bar = G_K * K_R^2 / (K_K + K_R^2)
  y = 1 - (1 + K_S * (1 + K_R^2 / K_K) / (S_i^2 * exp(2 * (1 - del) * vS * FF / (RR * TT))))^(-1)
  g_IR = g_IR_bar * y
  Piecewise_Val = {1 if J_K > 0; otherwise 0}
  I_IR = g_IR * Piecewise_Val * J_K / 50
Component sarco_DR_channel
  values: n = 0.0108657, h_K = 0.993341
  alpha_n = alpha_n_bar * (vS - V_n) / (1 - exp((-(vS - V_n)) / K_alpha_n))
  beta_n = beta_n_bar * exp((-(vS - V_n)) / K_beta_n)
  h_K_inf = 1 / (1 + exp((vS - V_h_K_inf) / A_h_K_inf))
  tau_h_K = 1000 * exp((-(vS + 40)) / 25.75)
  d(n)/dtime = alpha_n * (1 - n) - beta_n * n
  d(h_K)/dtime = (h_K_inf - h_K) / tau_h_K
  g_DR = g_K_bar * n^4 * h_K
  I_DR = g_DR * J_K / 50
Component sarco_Na_channel
  values: m = 0.0404575, h = 0.455242, S = 0.540748
  alpha_h = alpha_h_bar * exp((-(vS - V_h)) / K_alpha_h)
  beta_h = beta_h_bar / (1 + exp((-(vS - V_h)) / K_beta_h))
  alpha_m = alpha_m_bar * (vS - V_m) / (1 - exp((-(vS - V_m)) / K_alpha_m))
  beta_m = beta_m_bar * exp((-(vS - V_m)) / K_beta_m)
  S_inf = 1 / (1 + exp((vS - V_S_inf) / A_S_inf))
  tau_S = 8571 / (0.2 + 5.65 * ((vS + V_tau) / 100)^2)
  J_Na = vS * (Na_i - Na_e * exp((-1) * FF * vS / (RR * TT))) / (1 - exp((-1) * FF * vS / (RR * TT)))
  d(m)/dtime = alpha_m * (1 - m) - beta_m * m
  d(h)/dtime = alpha_h * (1 - h) - beta_h * h
  d(S)/dtime = (S_inf - S) / tau_S
  g_Na = g_Na_bar * m^3 * h * S
  I_Na = g_Na * J_Na / 75
Component sarco_NaK_channel
  sig = 1 / 7 * (exp(Na_e / 67.3) - 1)
  f1 = (1 + 0.12 * exp((-0.1) * vS * FF / (RR * TT)) + 0.04 * sig * exp((-vS) * FF / (RR * TT)))^(-1)
  I_NaK_bar = FF * J_NaK_bar / ((1 + K_m_K / K_e)^2 * (1 + K_m_Na / Na_i)^3)
  I_NaK = I_NaK_bar * f1
Component sarco_Ca_channel
  values: g_Ca0 = 0.05 milliS per cm2, E_Ca = 50 millivolt, d = 0.00804834, S = 70 millivolt
  d_infinity = 1 / (1 + exp((-24.6 - vS) / 11.3))
  tau_d = 80 * 1 / cosh((-0.031) * (vS + 37.1))
  alpha_d = d_infinity / tau_d
  beta_d = (1 - d_infinity) / tau_d
  d(d)/dtime = alpha_d * (1 - d) - beta_d * d
  f_inf = 1 / (1 + exp((vS + S) / 7))
  g_Ca = 1.25 * g_Ca0 * vS * 1 / (exp(0.117 * vS) - 1)
  I_Ca = g_Ca * d^2 * f_inf * (vS - E_Ca)
Component sarco_Ca_background
  values: g_bca = 0 milliS per cm2
  I_bCa = g_bca * (vS - E_Ca)
Component sarco_Na_Ca_exchanger
  values: k_NaCa = 1e-05 microA per cm2, n_NaCa = 3, d_NaCa = 0, gamma = 0.2, Ca_o = 2 milliM
  I_NaCa = k_NaCa * (exp(gamma * (n_NaCa - 2) * vS * FF / (RR * TT)) * Na_i^n_NaCa * Ca_o - exp((gamma - 1) * (n_NaCa - 2) * vS * FF / (RR * TT)) * Na_e^n_NaCa * Ca_2 / 1000) / ((1 + d_NaCa * (Ca_2 / 1000 * Na_e^n_NaCa + Ca_o * Na_i^n_NaCa)) * (1 + Ca_2 / (1000 * 0.0069)))
Component sarco_Ca_pump
  values: i_CaP_max = 0.009509 microA per cm2, k_CaP = 0.0002 milliM
  I_pCa = i_CaP_max * Ca_2 / 1000 / (Ca_2 / 1000 + k_CaP)
Component t_Cl_channel
  a_t = 1 / (1 + exp((vT - V_a) / A_a))
  J_Cl_t = vT * (Cl_i_t - Cl_o_t * exp(FF * vT / (RR * TT))) / (1 - exp(FF * vT / (RR * TT)))
  g_Cl_t = g_Cl_bar * a_t^4
  I_Cl_t = 0 * eta_Cl * g_Cl_t * J_Cl_t / 45
Component t_IR_channel
  K_R_t = K_t * exp((-del) * E_K_t * FF / (RR * TT))
  g_IR_bar_t = G_K * K_R_t^2 / (K_K + K_R_t^2)
  y_t = 1 - (1 + K_S * (1 + K_R_t^2 / K_K) / (S_i^2 * exp(2 * (1 - del) * vT * FF / (RR * TT))))^(-1)
  g_IR_t = g_IR_bar_t * y_t
  I_IR_t = 0 * eta_IR * g_IR_t * J_K_t / 50
Component t_DR_channel
  values: n_t = 0.0108657, h_K_t = 0.994514
  alpha_n_t = alpha_n_bar * (vT - V_n) / (1 - exp((-(vT - V_n)) / K_alpha_n))
  beta_n_t = beta_n_bar * exp((-(vT - V_n)) / K_beta_n)
  h_K_inf_t = 1 / (1 + exp((vT - V_h_K_inf) / A_h_K_inf))
  tau_h_K_t = 1 * exp((-(vT + 40)) / 25.75)
  d(n_t)/dtime = alpha_n_t * (1 - n_t) - beta_n_t * n_t
  d(h_K_t)/dtime = (h_K_inf_t - h_K_t) / tau_h_K_t
  g_DR_t = g_K_bar * n_t^4 * h_K_t
  I_DR_t = 0 * eta_DR * g_DR_t * J_K_t / 50
Component t_Na_channel
  values: m_t = 0.0404575, h_t = 0.455242, S_t = 0.541026
  alpha_h_t = alpha_h_bar * exp((-(vT - V_h)) / K_alpha_h)
  beta_h_t = beta_h_bar / (1 + exp((-(vT - V_h)) / K_beta_h))
  alpha_m_t = alpha_m_bar * (vT - V_m) / (1 - exp((-(vT - V_m)) / K_alpha_m))
  beta_m_t = beta_m_bar * exp((-(vT - V_m)) / K_beta_m)
  S_inf_t = 1 / (1 + exp((vT - V_S_inf) / A_S_inf))
  tau_S_t = 8571 / (0.2 + 5.65 * ((vT + V_tau) / 100)^2)
  J_Na_t = vT * (Na_i - Na_t * exp((-1) * FF * vT / (RR * TT))) / (1 - exp((-1) * FF * vT / (RR * TT)))
  d(m_t)/dtime = alpha_m_t * (1 - m_t) - beta_m_t * m_t
  d(h_t)/dtime = alpha_h_t * (1 - h_t) - beta_h_t * h_t
  d(S_t)/dtime = (S_inf_t - S_t) / tau_S_t
  g_Na_t = g_Na_bar * m_t^3 * h_t * S_t
  I_Na_t = 0 * eta_Na * g_Na_t * J_Na_t / 75
Component t_NaK_channel
  sig_t = 1 / 7 * (exp(Na_t / 67.3) - 1)
  f1_t = (1 + 0.12 * exp((-0.1) * vT * FF / (RR * TT)) + 0.04 * sig_t * exp((-vT) * FF / (RR * TT)))^(-1)
  I_NaK_bar_t = FF * J_NaK_bar / ((1 + K_m_K / K_t)^2 * (1 + K_m_Na / Na_i)^3)
  I_NaK_t = 0 * eta_NaK * I_NaK_bar_t * f1_t
Component t_Ca_channel
  values: g_Ca0_t = 0.05 milliS per cm2, E_Ca = 50 millivolt, d_t = 0.00804834
  d_t_infinity = 1 / (1 + exp((-24.6 - vT) / 11.3))
  tau_d_t = 80 * 1 / cosh((-0.031) * (vT + 37.1))
  alpha_d_t = d_t_infinity / tau_d_t
  beta_d_t = (1 - d_t_infinity) / tau_d_t
  d(d_t)/dtime = alpha_d_t * (1 - d_t) - beta_d_t * d_t
  g_Ca_t = g_Ca0_t * vT * 1 / (exp(0.117 * vT) - 1)
  I_Ca_t = 0 * g_Ca_t * d_t^2 * (vT - E_Ca)
Component t_Ca_background
  values: g_bca_t = 0.00025 milliS per cm2
  I_bCa_t = 0 * g_bca_t * (vT - E_Ca)
Component t_Na_Ca_exchanger
  values: k_NaCa = 1e-05 microA per cm2, n_NaCa = 3, d_NaCa = 0, gamma = 0.2, Ca_o = 2 milliM
  I_NaCa_t = 0 * k_NaCa * (exp(gamma * (n_NaCa - 2) * vT * FF / (RR * TT)) * Na_i^n_NaCa * Ca_o - exp((gamma - 1) * (n_NaCa - 2) * vT * FF / (RR * TT)) * Na_e^n_NaCa * Ca_1 / 1000) / ((1 + d_NaCa * (Ca_1 / 1000 * Na_e^n_NaCa + Ca_o * Na_i^n_NaCa)) * (1 + Ca_1 / (1000 * 0.0069)))
Component t_Ca_pump
  values: i_CaP_max = 0.009509 microA per cm2, k_CaP = 0.0002 milliM
  I_pCa_t = 0 * i_CaP_max * Ca_1 / 1000 / (Ca_1 / 1000 + k_CaP)
Component sternrios
  values: O_0 = 1.7247e-06, O_1 = 6.50397e-06, O_2 = 9.19759e-06, O_3 = 5.78079e-06, O_4 = 1.36248e-06, k_L = 0.002 per millisecond, k_Lm = 1000 per millisecond, f = 0.2, alpha1 = 0.2 per millisecond, K = 4.5 millivolt, Vbar = -20 millivolt, C_0 = 0.862351, C_1 = 0.130079, C_2 = 0.00735807, C_3 = 0.000184985, C_4 = 1.74398e-06
  k_C = 0.5 * alpha1 * exp((vT - Vbar) / (8 * K))
  k_Cm = 0.5 * alpha1 * exp((Vbar - vT) / (8 * K))
  d(C_0)/dtime = (-k_L) * C_0 + k_Lm * O_0 + (-4) * k_C * C_0 + k_Cm * C_1
  d(O_0)/dtime = k_L * C_0 + (-k_Lm) * O_0 + (-4) * k_C * O_0 / f + f * k_Cm * O_1
  d(C_1)/dtime = 4 * k_C * C_0 + (-k_Cm) * C_1 + (-k_L) * C_1 / f + f * k_Lm * O_1 + (-3) * k_C * C_1 + 2 * k_Cm * C_2
  d(O_1)/dtime = k_L * C_1 / f + (-k_Lm) * f * O_1 + 4 * k_C * O_0 / f + (-f) * k_Cm * O_1 + (-3) * k_C * O_1 / f + 2 * f * k_Cm * O_2
  d(C_2)/dtime = 3 * k_C * C_1 + (-2) * k_Cm * C_2 + (-k_L) * C_2 / f^2 + f^2 * k_Lm * O_2 + (-2) * k_C * C_2 + 3 * k_Cm * C_3
  d(O_2)/dtime = 3 * k_C * O_1 / f + (-2) * f * k_Cm * O_2 + k_L * C_2 / f^2 + (-k_Lm) * f^2 * O_2 + (-2) * k_C * O_2 / f + 3 * f * k_Cm * O_3
  d(C_3)/dtime = 2 * k_C * C_2 + (-3) * k_Cm * C_3 + (-k_L) * C_3 / f^3 + k_Lm * f^3 * O_3 + (-k_C) * C_3 + 4 * k_Cm * C_4
  d(O_3)/dtime = k_L * C_3 / f^3 + (-k_Lm) * f^3 * O_3 + 2 * k_C * O_2 / f + (-3) * k_Cm * f * O_3 + (-k_C) * O_3 / f + 4 * f * k_Cm * O_4
  d(C_4)/dtime = k_C * C_3 + (-4) * k_Cm * C_4 + (-k_L) * C_4 / f^4 + k_Lm * f^4 * O_4
  d(O_4)/dtime = k_C * O_3 / f + (-4) * f * k_Cm * O_4 + k_L * C_4 / f^4 + (-k_Lm) * f^4 * O_4
Component razumova
  values: nu_SR = 4.875 micromolar per millisecond micrometre3, K_SR = 1 micromolar, L_e = 2e-05 micrometre3 per millisecond, tau_R = 0.75 micrometre3 per millisecond, tau_SR_R = 0.75 micrometre3 per millisecond, L_x = 1.1 micrometre, R_R = 0.5 micrometre, SR_fract = 0.05, k_T_on = 0.04425 per micromolar per millisecond, k_T_off = 0.115 per millisecond, T_tot = 140 micromolar, k_P_on = 0.0417 per micromolar per millisecond, k_P_off = 0.0005 per millisecond, P_tot = 1500 micromolar, k_Mg_on = 3.3e-05 per micromolar per millisecond, k_Mg_off = 0.003 per millisecond, k_Cs_on = 4e-06 per micromolar per millisecond, k_Cs_off = 0.005 per millisecond, Cs_tot = 31000 micromolar, k_CATP_on = 0.15 per micromolar per millisecond, k_CATP_off = 30 per millisecond, k_MATP_on = 0.0015 per micromolar per millisecond, k_MATP_off = 0.15 per millisecond, tau_ATP = 0.375 micrometre3 per millisecond, tau_Mg = 1.5 micrometre3 per millisecond, k_0_on = 0 per millisecond, k_0_off = 0.15 per millisecond, k_Ca_on = 0.15 per millisecond, k_Ca_off = 0.05 per millisecond, f_o = 1.5 per millisecond, f_p = 15 per millisecond, h_o = 0.24 per millisecond, h_p = 0.18 per millisecond, g_o = 0.12 per millisecond, b_p = 2.867e-05 per millisecond, k_p = 3.62e-06 micrometre3 per millisecond, A_p = 1 per milliM3 per millisecond, B_p = 0.0001 per milliM2 per millisecond, PP = 6 milliM2, Ca_1 = 0.313818 micromolar, Ca_SR1 = 201.459 micromolar, Ca_2 = 0.0717221 micromolar, Ca_SR2 = 201.889 micromolar, Ca_T_2 = 3.7354 micromolar, Ca_P1 = 1053.78 micromolar, Ca_P2 = 525.832 micromolar, Mg_P1 = 405.955 micromolar, Mg_P2 = 886.273 micromolar, Ca_Cs1 = 4302.68 micromolar, Ca_Cs2 = 4310.58 micromolar, Ca_ATP1 = 0.662944 micromolar, Ca_ATP2 = 0.287943 micromolar, Mg_ATP1 = 7212.85 micromolar, Mg_ATP2 = 7212.86 micromolar, ATP1 = 786.491 micromolar, ATP2 = 786.855 micromolar, Mg1 = 916.676 micromolar, Mg2 = 916.673 micromolar, Ca_CaT2 = 0.0540922 micromolar, D_0 = 0.0161081 micromolar, D_1 = 0.0214551 micromolar, D_2 = 0.0495875 micromolar, A_1 = 0.00492722 micromolar, A_2 = 0.00394178 micromolar, P = 0.0166815 milliM, P_SR = 0.0167117 milliM, P_C_SR = 4.74748e-320 milliM, i2 = 300 micrometre3 per millisecond
  V_o = 0.95 * L_x * pi * R_R^2
  V_1 = 0.01 * V_o
  V_2 = 0.99 * V_o
  V_SR = SR_fract * L_x * pi * R_R^2
  V_SR1 = 0.01 * V_SR
  V_SR2 = 0.99 * V_SR
  T_0 = T_tot + -Ca_T_2 + -Ca_CaT2 + -D_0 + -D_1 + -D_2 + -A_1 + -A_2
  d(Ca_1)/dtime = i2 * (O_0 + O_1 + O_2 + O_3 + O_4) * (Ca_SR1 - Ca_1) / V_1 - nu_SR * Ca_1 / (Ca_1 + K_SR) / V_1 + L_e * (Ca_SR1 - Ca_1) / V_1 + (-tau_R) * (Ca_1 - Ca_2) / V_1 + -(k_P_on * Ca_1 * (P_tot + -Ca_P1 + -Mg_P1) + (-k_P_off) * Ca_P1) + -(k_CATP_on * Ca_1 * ATP1 + (-k_CATP_off) * Ca_ATP1) + (I_Ca_t + I_bCa_t + I_pCa_t + (-2) * I_NaCa_t) / (FF * tsi)
  d(Ca_SR1)/dtime = (-i2) * (O_0 + O_1 + O_2 + O_3 + O_4) * (Ca_SR1 - Ca_1) / V_SR1 + nu_SR * Ca_1 / (Ca_1 + K_SR) / V_SR1 + (-L_e) * (Ca_SR1 - Ca_1) / V_SR1 + (-tau_SR_R) * (Ca_SR1 - Ca_SR2) / V_SR1 + -(k_Cs_on * Ca_SR1 * (Cs_tot - Ca_Cs1) + (-k_Cs_off) * Ca_Cs1)
  d(Ca_2)/dtime = (-nu_SR) * Ca_2 / (Ca_2 + K_SR) / V_2 + L_e * (Ca_SR2 + -Ca_2) / V_2 + tau_R * (Ca_1 - Ca_2) / V_2 + -(k_T_on * Ca_2 * T_0 + (-k_T_off) * Ca_T_2 + k_T_on * Ca_2 * Ca_T_2 + (-k_T_off) * Ca_CaT2 + k_T_on * Ca_2 * D_0 + (-k_T_off) * D_1 + k_T_on * Ca_2 * D_1 + (-k_T_off) * D_2) + -(k_P_on * Ca_2 * (P_tot + -Ca_P2 + -Mg_P2) + (-k_P_off) * Ca_P2) + -(k_CATP_on * Ca_2 * ATP2 + (-k_CATP_off) * Ca_ATP2) + (-f_T) * (I_Ca_t + I_bCa_t + I_pCa_t + (-2) * I_NaCa_t) / (FF * tsi) - (I_Ca + I_bCa + I_pCa + (-2) * I_NaCa) / (FF * tsi2)
  Piecewise_Val_1 = {1 if P_SR * 0.001 / 1 * Ca_SR2 - PP > 0; otherwise 0}
  Piecewise_Val_2 = {1 if PP - P_SR * 0.001 / 1 * Ca_SR2 > 0; otherwise 0}
  d(Ca_SR2)/dtime = nu_SR * Ca_2 / (Ca_2 + K_SR) / V_SR2 + (-L_e) * (Ca_SR2 + -Ca_2) / V_SR2 + tau_SR_R * (Ca_SR1 + -Ca_SR2) / V_SR2 + -(k_Cs_on * Ca_SR2 * (Cs_tot + -Ca_Cs2) + (-k_Cs_off) * Ca_Cs2) - 1000 / 1 * (A_p * (P_SR * 0.001 / 1 * Ca_SR2 - PP) * Piecewise_Val_1 * 0.001 / 1 * P_SR * Ca_SR2 - B_p * P_C_SR * (PP - P_SR * 0.001 / 1 * Ca_SR2) * Piecewise_Val_2)
  d(Ca_T_2)/dtime = k_T_on * Ca_2 * T_0 + (-k_T_off) * Ca_T_2 + (-k_T_on) * Ca_2 * Ca_T_2 + k_T_off * Ca_CaT2 + (-k_0_on) * Ca_T_2 + k_0_off * D_1
  d(Ca_P1)/dtime = k_P_on * Ca_1 * (P_tot + -Ca_P1 + -Mg_P1) + (-k_P_off) * Ca_P1
  d(Ca_P2)/dtime = k_P_on * Ca_2 * (P_tot + -Ca_P2 + -Mg_P2) + (-k_P_off) * Ca_P2
  d(Mg_P1)/dtime = k_Mg_on * (P_tot + -Ca_P1 + -Mg_P1) * Mg1 + (-k_Mg_off) * Mg_P1
  d(Mg_P2)/dtime = k_Mg_on * (P_tot + -Ca_P2 + -Mg_P2) * Mg2 + (-k_Mg_off) * Mg_P2
  d(Ca_Cs1)/dtime = k_Cs_on * Ca_SR1 * (Cs_tot + -Ca_Cs1) + (-k_Cs_off) * Ca_Cs1
  d(Ca_Cs2)/dtime = k_Cs_on * Ca_SR2 * (Cs_tot + -Ca_Cs2) + (-k_Cs_off) * Ca_Cs2
  d(Ca_ATP1)/dtime = k_CATP_on * Ca_1 * ATP1 + (-k_CATP_off) * Ca_ATP1 + (-tau_ATP) * (Ca_ATP1 + -Ca_ATP2) / V_1
  d(Ca_ATP2)/dtime = k_CATP_on * Ca_2 * ATP2 + (-k_CATP_off) * Ca_ATP2 + tau_ATP * (Ca_ATP1 + -Ca_ATP2) / V_2
  d(Mg_ATP1)/dtime = k_MATP_on * Mg1 * ATP1 + (-k_MATP_off) * Mg_ATP1 + (-tau_ATP) * (Mg_ATP1 + -Mg_ATP2) / V_1
  d(Mg_ATP2)/dtime = k_MATP_on * Mg2 * ATP2 + (-k_MATP_off) * Mg_ATP2 + tau_ATP * (Mg_ATP1 + -Mg_ATP2) / V_2
  d(ATP1)/dtime = -(k_CATP_on * Ca_1 * ATP1 + (-k_CATP_off) * Ca_ATP1) + -(k_MATP_on * Mg1 * ATP1 + (-k_MATP_off) * Mg_ATP1) + (-tau_ATP) * (ATP1 + -ATP2) / V_1
  d(ATP2)/dtime = -(k_CATP_on * Ca_2 * ATP2 + (-k_CATP_off) * Ca_ATP2) + -(k_MATP_on * Mg2 * ATP2 + (-k_MATP_off) * Mg_ATP2) + tau_ATP * (ATP1 + -ATP2) / V_2
  d(Mg1)/dtime = -(k_Mg_on * (P_tot + -Ca_P1 + -Mg_P1) * Mg1 + (-k_Mg_off) * Mg_P1) + -(k_MATP_on * Mg1 * ATP1 + (-k_MATP_off) * Mg_ATP1) + (-tau_Mg) * (Mg1 + -Mg2) / V_1
  d(Mg2)/dtime = -(k_Mg_on * (P_tot + -Ca_P2 + -Mg_P2) * Mg2 + (-k_Mg_off) * Mg_P2) + -(k_MATP_on * Mg2 * ATP2 + (-k_MATP_off) * Mg_ATP2) + tau_Mg * (Mg1 + -Mg2) / V_2
  d(Ca_CaT2)/dtime = k_T_on * Ca_2 * Ca_T_2 + (-k_T_off) * Ca_CaT2 + (-k_Ca_on) * Ca_CaT2 + k_Ca_off * D_2
  d(D_0)/dtime = (-k_T_on) * Ca_2 * D_0 + k_T_off * D_1 + k_0_on * T_0 + (-k_0_off) * D_0
  d(D_1)/dtime = k_T_on * Ca_2 * D_0 + (-k_T_off) * D_1 + k_0_on * Ca_T_2 + (-k_0_off) * D_1 + (-k_T_on) * Ca_2 * D_1 + k_T_off * D_2
  d(D_2)/dtime = k_T_on * Ca_2 * D_1 + (-k_T_off) * D_2 + k_Ca_on * Ca_CaT2 + (-k_Ca_off) * D_2 + (-f_o) * D_2 + f_p * A_1 + g_o * A_2
  d(A_1)/dtime = f_o * D_2 + (-f_p) * A_1 + h_p * A_2 + (-h_o) * A_1
  d(A_2)/dtime = (-h_p) * A_2 + h_o * A_1 + (-g_o) * A_2
  d(P)/dtime = 0.001 / 1 * (h_o * A_1 - h_p * A_2) + (-1) * b_p * P + (-1) * k_p * (P - P_SR) / V_2
  d(P_SR)/dtime = k_p * (P - P_SR) / V_SR2 - 1 * (A_p * (P_SR * 0.001 / 1 * Ca_SR2 - PP) * Piecewise_Val_1 * 0.001 / 1 * P_SR * Ca_SR2 - B_p * P_C_SR * (PP - P_SR * 0.001 / 1 * Ca_SR2) * Piecewise_Val_2)
  d(P_C_SR)/dtime = 1 * (A_p * (P_SR * 0.001 / 1 * Ca_SR2 - PP) * Piecewise_Val_1 * 0.001 / 1 * P_SR * Ca_SR2 - B_p * P_C_SR * (PP - P_SR * 0.001 / 1 * Ca_SR2) * Piecewise_Val_2)